Reaction: H+ + NADPH + p-Nitrobenzaldehyde <-> NADP+ + p-Nitrobenzyl alcohol (SABIO-RK) (part 2 of 2)

Homo sapiens: aldehyde reductase (EC 1.1.1.21), AKR1B1 (P15121). Source: Prostaglandin F2alpha synthase activities of aldo-keto reductase 1B1, 1B3 and 1B7 (PMID 19010934).
  p-Nitrobenzaldehyde + H+ + NADPH => p-Nitrobenzyl alcohol + NADP+; recombinant; pH 7, 37 °C; Vmax 6.805e-06 ± 2.117e-07 mol s^-1 g^-1, Km(p-Nitrobenzaldehyde) 1.16e-05 ± 2.1e-06 M, concentration(NADPH) 0.0001 M
  NADPH + p-Nitrobenzaldehyde + H+ => p-Nitrobenzyl alcohol + NADP+; inhibited by Tolrestat; rate law Inhibition; recombinant; pH 7, 37 °C; concentration(NADPH) 0.0001 M, Ki(Tolrestat) 4.61e-08 ± 7.3e-09 M
  p-Nitrobenzaldehyde + NADPH + H+ => NADP+ + p-Nitrobenzyl alcohol; inhibited by Sorbinil; rate law Inhibition; recombinant; pH 7, 37 °C; concentration(NADPH) 0.0001 M, Ki(Sorbinil) 1.166e-07 ± 1.23e-08 M
Homo sapiens: aldehyde reductase (EC 1.1.1.21), AKR1B1 (P15121). Source: Polyol-pathway enzymes of human brain. Partial purification and properties of aldose reductase and hexonate dehydrogenase (PMID 6773519).
  NADPH + H+ + p-Nitrobenzaldehyde => NADP+ + p-Nitrobenzyl alcohol; tissue brain; rate law Michaelis-Menten; pH 6.2, 30 °C; Km(p-Nitrobenzaldehyde) 1.1e-05 M, concentration(NADPH) 0.00012 M
Homo sapiens: aldehyde reductase (EC 1.1.1.21), AKR1B1 (P15121). Source: Purification and characterization of human-brain aldose reductase (PMID 6814912).
  p-Nitrobenzaldehyde + H+ + NADPH => NADP+ + p-Nitrobenzyl alcohol; tissue brain; rate law Michaelis-Menten; pH 7, 25 °C; kcat 0.73 s^-1, concentration(NADPH) 8e-05 M, Km(p-Nitrobenzaldehyde) 2e-06 M
Homo sapiens: aldehyde reductase (EC 1.1.1.21), AKR1B1 (P15121). Source: Tyrosine-48 is the proton donor and histidine-110 directs substrate stereochemical selectivity in the reduction reaction of human aldose reductase: enzyme kinetics and crystal structure of the Y48H mutant enzyme (PMID 8117659).
  NADPH + H+ + p-Nitrobenzaldehyde => NADP+ + p-Nitrobenzyl alcohol; tissue placenta; rate law Michaelis-Menten; recombinant; pH 7, 25 °C; kcat 0.41 s^-1, Km(p-Nitrobenzaldehyde) 4e-06 M, kcat/Km(p-Nitrobenzaldehyde) 9.297e+04 M^-1 s^-1, concentration(NADPH) 0.0002 M
  NADPH + p-Nitrobenzaldehyde + H+ => NADP+ + p-Nitrobenzyl alcohol; tissue placenta; concentration(NADPH) 0.0002 M, kcat/Km(p-Nitrobenzaldehyde) 23 M^-1 s^-1, Km(p-Nitrobenzaldehyde) 0.00086 M, kcat 0.02 s^-1
  H+ + NADPH + p-Nitrobenzaldehyde => p-Nitrobenzyl alcohol + NADP+; tissue placenta; kcat/Km(p-Nitrobenzaldehyde) 146 M^-1 s^-1, concentration(NADPH) 0.0002 M, Km(p-Nitrobenzaldehyde) 0.00019 M, kcat 0.03 s^-1
  H+ + NADPH + p-Nitrobenzaldehyde => NADP+ + p-Nitrobenzyl alcohol; tissue placenta; Km(p-Nitrobenzaldehyde) 0.0001 M, concentration(NADPH) 0.0002 M, kcat 0.01 s^-1, kcat/Km(p-Nitrobenzaldehyde) 74 M^-1 s^-1
  H+ + p-Nitrobenzaldehyde + NADPH => NADP+ + p-Nitrobenzyl alcohol; tissue placenta; Km(p-Nitrobenzaldehyde) 0.00088 M, concentration(NADPH) 0.0002 M, kcat 0.002 s^-1, kcat/Km(p-Nitrobenzaldehyde) 2.5 M^-1 s^-1
Homo sapiens: aldehyde reductase (EC 1.1.1.21), AKR1C3 (P42330). Source: Prostaglandin F2alpha synthase activities of aldo-keto reductase 1B1, 1B3 and 1B7 (PMID 19010934).
  p-Nitrobenzaldehyde + NADPH + H+ => NADP+ + p-Nitrobenzyl alcohol; recombinant; pH 7, 37 °C; Vmax 6.183e-07 ± 2.167e-08 mol s^-1 g^-1, concentration(NADPH) 0.0001 M, Km(p-Nitrobenzaldehyde) 9.1e-06 ± 1e-06 M
Homo sapiens: 3alpha-hydroxysteroid dehydrogenase (A-specific) (EC 1.1.1.213).
  H+ + NADPH + p-Nitrobenzaldehyde => NADP+ + p-Nitrobenzyl alcohol; rate law Michaelis-Menten; recombinant; pH 7, 25 °C; kcat 0.09417 ± 0.002167 s^-1, concentration(NADPH) 0.0002 M, concentration(p-Nitrobenzaldehyde) 5e-05 to 0.0015 M, Km(p-Nitrobenzaldehyde) 8.73e-05 ± 1.08e-05 M, Vmax 2.167e-06 ± 5e-08 mol s^-1 g^-1, kcat/Km(p-Nitrobenzaldehyde) 1078 M^-1 s^-1
Homo sapiens: Succinic semialdehyde reductase (EC 1.1.1.n11).
  NADPH + H+ + p-Nitrobenzaldehyde => p-Nitrobenzyl alcohol + NADP+; rate law Michaelis-Menten; recombinant; pH 6.7, 25 °C; concentration(NADPH) 0.0002 M, concentration(p-Nitrobenzaldehyde) 0.00061 to 0.061 M, kcat/Km(p-Nitrobenzaldehyde) 0.025 ± 166.7 M^-1 s^-1, Km(p-Nitrobenzaldehyde) 0.0061 ± 0.0009 M, kcat 1.567 ± 0.1667 s^-1
Homo sapiens: Succinic semialdehyde reductase (EC 1.1.1.n11), AKR7A2 (O43488). Source: Characterisation of a novel mouse liver aldo-keto reductase AKR7A5 (PMID 12123834).
  NADPH + H+ + p-Nitrobenzaldehyde => NADP+ + p-Nitrobenzyl alcohol; tissue liver; rate law Michaelis-Menten; recombinant; pH 6.6, 25 °C; kcat/Km(p-Nitrobenzaldehyde) 183.3 M^-1 s^-1, concentration(unknown compound) 0.01 mg/ml, concentration(NADPH) 0.0002 M, Km(p-Nitrobenzaldehyde) 0.00663 M
Leishmania major: With NAD(+) or NADP(+) as acceptor (EC 1.1.1), P100/11E (P22045). Source: Prostaglandin production from arachidonic acid and evidence for a 9,11-endoperoxide prostaglandin H2 reductase in Leishmania (PMID 12633659).
  p-Nitrobenzaldehyde + H+ + NADPH => p-Nitrobenzyl alcohol + NADP+; recombinant; pH 7, 37 °C; Vmax 0.0001213 mol s^-1 g^-1, concentration(NADPH) 0.0001 M, Km(p-Nitrobenzaldehyde) 1.28e-05 M
Macaca fuscata: trans-1,2-dihydrobenzene-1,2-diol dehydrogenase (EC 1.3.1.20).
  NADPH + p-Nitrobenzaldehyde + H+ => NADP+ + p-Nitrobenzyl alcohol; pH 7.4, 25 °C; kcat 11.3 s^-1, Km(p-Nitrobenzaldehyde) 0.0033 M, kcat/Km(p-Nitrobenzaldehyde) 3400 M^-1 s^-1, concentration(NADPH) 0.0001 M
Mus musculus: With NAD(+) or NADP(+) as acceptor (EC 1.1.1). Source: Mouse liver dihydrodiol dehydrogenases. Identity of the predominant and a minor form with 17 beta-hydroxysteroid dehydrogenase and aldehyde reductase (PMID 3276326).
  p-Nitrobenzaldehyde + H+ + NADPH => NADP+ + p-Nitrobenzyl alcohol; tissue liver; pH 6, 25 °C; Km(p-Nitrobenzaldehyde) 0.00029 M, concentration(NADPH) 8e-05 M, Vmax 0.001038 mol s^-1 g^-1
Mus musculus: With NAD(+) or NADP(+) as acceptor (EC 1.1.1), Akr1c21 (Q91WR5). Source: Mouse liver dihydrodiol dehydrogenases. Identity of the predominant and a minor form with 17 beta-hydroxysteroid dehydrogenase and aldehyde reductase (PMID 3276326).
  p-Nitrobenzaldehyde + H+ + NADPH => NADP+ + p-Nitrobenzyl alcohol; tissue liver; pH 6, 25 °C; concentration(NADPH) 8e-05 M, Vmax 1.683e-05 mol s^-1 g^-1, Km(p-Nitrobenzaldehyde) 2.4e-05 M
Mus musculus: carbonyl reductase (NADPH) (EC 1.1.1.184), Cbr1 (P48758). Source: Properties and tissue distribution of mouse monomeric carbonyl reductase (PMID 9743262).
  H+ + NADPH + p-Nitrobenzaldehyde => NADP+ + p-Nitrobenzyl alcohol; tissue cerebellum; rate law Michaelis-Menten; recombinant; pH 7, 25 °C; Vmax 5.167e-05 mol s^-1 g^-1, Km(p-Nitrobenzaldehyde) 0.00015 M, concentration(NADPH) 7.5e-05 M
Mus musculus: alcohol dehydrogenase (NADP+) (EC 1.1.1.2). Source: Resolution and partial characterization of two aldehyde reductases of mammalian liver (PMID 15991).
  p-Nitrobenzaldehyde + NADPH => p-Nitrobenzyl alcohol + NADP+; tissue liver; pH 6.4, 25 °C; Vmax 0.0045 katal l^-1, concentration(NADPH) 7.5e-05 M, Km(p-Nitrobenzaldehyde) 0.0001333 M
Mus musculus: alcohol dehydrogenase (NADP+) (EC 1.1.1.2), Akr1a1 (Q9JII6). Source: Resolution and partial characterization of two aldehyde reductases of mammalian liver (PMID 15991).
  p-Nitrobenzaldehyde + NADPH => p-Nitrobenzyl alcohol + NADP+; tissue liver; pH 5.4, 25 °C; Vmax 7.575e-05 katal l^-1, Km(p-Nitrobenzaldehyde) 3.3e-05 M, concentration(NADPH) 7.5e-05 M
Mus musculus: 3(or 17)alpha-hydroxysteroid dehydrogenase (EC 1.1.1.209), Akr1c21 (Q91WR5). Source: Characterization of two isoforms of mouse 3(17)alpha-hydroxysteroid dehydrogenases of the aldo-keto reductase family (PMID 15577209).
  NADPH + p-Nitrobenzaldehyde + H+ => p-Nitrobenzyl alcohol + NADP+; tissue kidney; rate law Michaelis-Menten; recombinant; pH 7, 25 °C; Km(p-Nitrobenzaldehyde) 6.1e-06 M, concentration(NADPH) 0.0001 M, kcat/Km(p-Nitrobenzaldehyde) 6.667e+04 M^-1 s^-1, kcat 0.4333 s^-1
  H+ + p-Nitrobenzaldehyde + NADPH => NADP+ + p-Nitrobenzyl alcohol; tissue kidney; rate law Michaelis-Menten; recombinant; pH 7, 25 °C; Km(p-Nitrobenzaldehyde) 2.3e-06 M, concentration(NADPH) 0.0001 M, kcat/Km(p-Nitrobenzaldehyde) 2.167e+05 M^-1 s^-1, kcat 0.5 s^-1
Mus musculus: aldehyde reductase (EC 1.1.1.21).
  H+ + p-Nitrobenzaldehyde + NADPH => p-Nitrobenzyl alcohol + NADP+; rate law Inhibition; recombinant; pH 7, 37 °C; Ki(Sorbinil) 5.03e-08 ± 5.4e-09 M, concentration(NADPH) 0.0001 M
Mus musculus: aldehyde reductase (EC 1.1.1.21), Akr1b7 (P21300). Source: Prostaglandin F2alpha synthase activities of aldo-keto reductase 1B1, 1B3 and 1B7 (PMID 19010934).
  p-Nitrobenzaldehyde + NADPH + H+ => NADP+ + p-Nitrobenzyl alcohol; recombinant; pH 7, 37 °C; Vmax 8.733e-07 ± 2e-08 mol s^-1 g^-1, concentration(NADPH) 0.0001 M, Km(p-Nitrobenzaldehyde) 9e-06 ± 1.6e-06 M
Mus musculus: aldehyde reductase (EC 1.1.1.21), Akr1b1 (P45376). Source: Prostaglandin F2alpha synthase activities of aldo-keto reductase 1B1, 1B3 and 1B7 (PMID 19010934).
  H+ + p-Nitrobenzaldehyde + NADPH => NADP+ + p-Nitrobenzyl alcohol; inhibited by Tolrestat; rate law Inhibition; recombinant; pH 7, 37 °C; concentration(NADPH) 0.0001 M, Ki(Tolrestat) 4.88e-08 ± 6.9e-09 M
  NADPH + H+ + p-Nitrobenzaldehyde => p-Nitrobenzyl alcohol + NADP+; recombinant; pH 7, 37 °C; concentration(NADPH) 0.0001 M, Km(p-Nitrobenzaldehyde) 6.4e-06 ± 1.3e-06 M, Vmax 8.025e-06 ± 2.033e-07 mol s^-1 g^-1
Mus musculus: 3alpha-hydroxysteroid dehydrogenase (B-specific) (EC 1.1.1.50). Source: Purification and characterization of NADP+-dependent 3 alpha-hydroxysteroid dehydrogenase from mouse liver cytosol (PMID 3170514).
  H+ + NADPH + p-Nitrobenzaldehyde => p-Nitrobenzyl alcohol + NADP+; tissue liver; rate law Michaelis-Menten; pH 7, 25 °C; Vmax/Km(p-Nitrobenzaldehyde) 0.43 katal M^-1 g^-1, Km(p-Nitrobenzaldehyde) 8.3e-05 M, concentration(NADPH) 7.5e-05 M, Vmax 3.567e-05 mol s^-1 g^-1
Mus musculus: Succinic semialdehyde reductase (EC 1.1.1.n11), Akr7a2 (Q8CG76). Source: Characterisation of a novel mouse liver aldo-keto reductase AKR7A5 (PMID 12123834).
  NADPH + p-Nitrobenzaldehyde + H+ => p-Nitrobenzyl alcohol + NADP+; tissue liver; rate law Michaelis-Menten; recombinant; pH 6.6, 25 °C; Km(p-Nitrobenzaldehyde) 0.00087 ± 0.0005 M, concentration(unknown compound) 0.01 mg/ml, concentration(NADPH) 0.0002 M, kcat/Km(p-Nitrobenzaldehyde) 890 M^-1 s^-1, kcat 0.7667 ± 0.1 s^-1, concentration(p-Nitrobenzaldehyde) 0.000435 to 0.00522 M
  H+ + NADPH + p-Nitrobenzaldehyde => p-Nitrobenzyl alcohol + NADP+; tissue liver; rate law Michaelis-Menten; recombinant; pH 6.6, 25 °C; kcat/Km(NADPH) 2.633e+05 M^-1 s^-1, Km(NADPH) 1.62e-06 ± 1e-08 M, kcat 0.4333 ± 0.05 s^-1, concentration(unknown compound) 0.01 mg/ml
Oryctolagus cuniculus: carbonyl reductase (NADPH) (EC 1.1.1.184).
  NADPH + p-Nitrobenzaldehyde + H+ => NADP+ + p-Nitrobenzyl alcohol; pH 5, 25 °C; concentration(NADPH) 8e-05 M, Km(p-Nitrobenzaldehyde) 1.3e-05 M, concentration(p-Nitrobenzaldehyde) 0 to 0.001 M
  H+ + NADPH + p-Nitrobenzaldehyde => NADP+ + p-Nitrobenzyl alcohol; pH 5.4, 25 °C; concentration(p-Nitrobenzaldehyde) 0 to 0.001 M, Km(p-Nitrobenzaldehyde) 0.0043 M, concentration(NADPH) 8e-05 M
  H+ + NADPH + p-Nitrobenzaldehyde => p-Nitrobenzyl alcohol + NADP+; pH 6, 25 °C; concentration(p-Nitrobenzaldehyde) 0 to 0.001 M, Km(p-Nitrobenzaldehyde) 0.00011 M, concentration(NADPH) 8e-05 M
Oryctolagus cuniculus: aldehyde reductase (EC 1.1.1.21).
  NADPH + H+ + p-Nitrobenzaldehyde => NADP+ + p-Nitrobenzyl alcohol; pH 6, 25 °C; concentration(p-Nitrobenzaldehyde) 0 to 0.001 M, concentration(NADPH) 8e-05 M, Km(p-Nitrobenzaldehyde) 0.00018 M
Rattus norvegicus: Oxidoreductases (EC 1).
  H+ + p-Nitrobenzaldehyde + NADPH => p-Nitrobenzyl alcohol + NADP+; rate law Michaelis-Menten; recombinant; pH 6.7, 25 °C; kcat/Km(p-Nitrobenzaldehyde) 0.115 ± 166.7 M^-1 s^-1, kcat 4.117 ± 0.6667 s^-1, concentration(p-Nitrobenzaldehyde) 0.00036 to 0.036 M, Km(p-Nitrobenzaldehyde) 0.0036 ± 0.001 M, concentration(NADPH) 0.0002 M
Rattus norvegicus: sepiapterin reductase (EC 1.1.1.153), Spr (P18297). Source: Carbonyl reductase activity of sepiapterin reductase from rat erythrocytes (PMID 3904835).
  H+ + p-Nitrobenzaldehyde + NADPH => NADP+ + p-Nitrobenzyl alcohol; tissue erythrocyte; rate law Michaelis-Menten; pH 6.4, 25 °C; Km(p-Nitrobenzaldehyde) 0.00043 ± 1e-05 M, Vmax 8.833e-05 ± 1.667e-06 mol s^-1 g^-1, Vmax/Km(p-Nitrobenzaldehyde) 0.2 l g^-1 s^-1, concentration(NADPH) 0.0001 M
Rattus norvegicus: alcohol dehydrogenase (NADP+) (EC 1.1.1.2).
  NADPH + p-Nitrobenzaldehyde + H+ => NADP+ + p-Nitrobenzyl alcohol; pH 7, 20 °C; concentration(NADPH) 0.00016 M, Km(p-Nitrobenzaldehyde) 0.000126 ± 1.6e-05 M, specific enz. activity 3.667e-07 ± 2.167e-07 mol s^-1 g^-1
  H+ + NADPH + p-Nitrobenzaldehyde => p-Nitrobenzyl alcohol + NADP+; pH 7, 20 °C; concentration(NADPH) 0.00016 M, specific enz. activity 1.167e-06 ± 4.167e-07 mol s^-1 g^-1, Km(p-Nitrobenzaldehyde) 0.000128 ± 2.4e-05 M
  H+ + NADPH + p-Nitrobenzaldehyde => p-Nitrobenzyl alcohol + NADP+; pH 7, 20 °C; specific enz. activity 1.567e-07 ± 4.5e-08 mol s^-1 g^-1, concentration(NADPH) 0.00016 M, Km(p-Nitrobenzaldehyde) 0.000184 M
  NADPH + H+ + p-Nitrobenzaldehyde => p-Nitrobenzyl alcohol + NADP+; pH 7, 20 °C; specific enz. activity 1.6e-06 ± 1.833e-07 mol s^-1 g^-1, Km(p-Nitrobenzaldehyde) 0.000195 ± 2.5e-05 M, concentration(NADPH) 0.00016 M
  NADPH + p-Nitrobenzaldehyde + H+ => NADP+ + p-Nitrobenzyl alcohol; pH 6, 30 °C; concentration(unknown compound) 0.05 mg/ml, concentration(NADPH) 0.0001 M, Km(p-Nitrobenzaldehyde) 0.00031 M, Vmax 4.45e-06 katal g^-1
Rattus norvegicus: alcohol dehydrogenase (NADP+) (EC 1.1.1.2), Akr7a3 (P38918). Source: cDNA cloning, expression and activity of a second human aflatoxin B1-metabolizing member of the aldo-keto reductase superfamily, AKR7A3 (PMID 10383892).
  p-Nitrobenzaldehyde + H+ + NADPH => p-Nitrobenzyl alcohol + NADP+; tissue liver; rate law Michaelis-Menten; recombinant; pH 6.6, 25 °C; concentration(p-Nitrobenzaldehyde) 0.0002 to 0.0016 M, Km(p-Nitrobenzaldehyde) 0.000517 ± 6.4e-05 M, concentration(NADPH) 0.0002 M, concentration(unknown compound) 0.008 to 0.01 mg/ml, Vmax 4.5e-05 ± 1.667e-06 mol s^-1 g^-1
Rattus norvegicus: 3alpha-hydroxysteroid dehydrogenase (A-specific) (EC 1.1.1.213), Akr1c9 (P23457). Source: Identification of 7 alpha,12 alpha-dihydroxy-5 beta-cholestan-3-one 3 alpha-hydroxysteroid dehydrogenase (PMID 3459552).
  p-Nitrobenzaldehyde + NADPH + H+ => NADP+ + p-Nitrobenzyl alcohol; tissue liver; rate law Michaelis-Menten; recombinant; pH 7.4, 30 °C; Km(p-Nitrobenzaldehyde) 2.79e-05 M, kcat/Km(p-Nitrobenzaldehyde) 3.833e+04 M^-1 s^-1, concentration(NADPH) 0.0001 M, kcat 1.068 s^-1, concentration(p-Nitrobenzaldehyde) 0 to 0.0001 M
Rattus norvegicus: 3alpha-hydroxysteroid dehydrogenase (A-specific) (EC 1.1.1.213), Akr1c9 (P23457). Source: Overexpression and mutagenesis of the cDNA for rat liver 3 alpha-hydroxysteroid/dihydrodiol dehydrogenase. Role of cysteines and tyrosines in catalysis (PMID 8175784).
  NADPH + p-Nitrobenzaldehyde + H+ => NADP+ + p-Nitrobenzyl alcohol; tissue liver; rate law Ordered Bi Bi; recombinant; pH 6, 25 °C; kcat/Km(p-Nitrobenzaldehyde) 2.5e+04 M^-1 s^-1, Km(p-Nitrobenzaldehyde) 4.4e-05 ± 2.4e-06 M, kcat 1.1 ± 0.01833 s^-1, concentration(p-Nitrobenzaldehyde) 2.5e-05 to 0.000452 M, concentration(NADPH) 0.00018 M
  p-Nitrobenzaldehyde + NADPH + H+ => p-Nitrobenzyl alcohol + NADP+; tissue liver; rate law Ordered Bi Bi; pH 6, 25 °C; concentration(p-Nitrobenzaldehyde) 2.5e-05 to 0.000452 M, kcat/Km(p-Nitrobenzaldehyde) 3.667e+04 M^-1 s^-1, kcat 2.017 ± 0.08333 s^-1, concentration(NADPH) 0.00018 M, Km(p-Nitrobenzaldehyde) 5.55e-05 ± 8.1e-06 M
Rattus norvegicus: 3alpha-hydroxysteroid dehydrogenase (B-specific) (EC 1.1.1.50). Source: Purification and properties of a 3 alpha-hydroxysteroid dehydrogenase of rat liver cytosol and its inhibition by anti-inflammatory drugs (PMID 6435601).
  H+ + p-Nitrobenzaldehyde + NADPH => p-Nitrobenzyl alcohol + NADP+; tissue liver; pH 6, 25 °C; Vmax/Km(p-Nitrobenzaldehyde) 0.8917 l g^-1 s^-1, concentration(p-Nitrobenzaldehyde) 1.5e-05 to 0.0009 M, concentration(NADPH) 0.00018 M, Vmax 8.833e-05 ± 3.833e-06 mol s^-1 g^-1, Km(p-Nitrobenzaldehyde) 9.9e-05 ± 1.4e-05 M
  NADPH + H+ + p-Nitrobenzaldehyde => p-Nitrobenzyl alcohol + NADP+; tissue liver; concentration(NADPH) 0.00018 M, specific enz. activity 5.667e-05 mol s^-1 g^-1, concentration(p-Nitrobenzaldehyde) 0.001 M
Rattus norvegicus: estradiol 17beta-dehydrogenase (EC 1.1.1.62), Akr1c1 (Q3MHS3). Source: Molecular cloning of a novel type of rat cytoplasmic 17beta-hydroxysteroid dehydrogenase distinct from the type 5 isozyme (PMID 16788056).
  p-Nitrobenzaldehyde + NADPH + H+ => p-Nitrobenzyl alcohol + NADP+; tissue liver; rate law Michaelis-Menten; recombinant; pH 7.4, 25 °C; Km(p-Nitrobenzaldehyde) 1.1e-05 M, kcat/Km(p-Nitrobenzaldehyde) 1.2e+04 M^-1 s^-1, concentration(NADPH) 0.0001 M, kcat 0.1317 s^-1
Rattus norvegicus: Succinic semialdehyde reductase (EC 1.1.1.n11), Akr7a3 (P38918). Source: Characterisation of a novel mouse liver aldo-keto reductase AKR7A5 (PMID 12123834).
  H+ + NADPH + p-Nitrobenzaldehyde => p-Nitrobenzyl alcohol + NADP+; tissue liver; rate law Michaelis-Menten; recombinant; pH 6.6, 25 °C; concentration(NADPH) 0.0002 M, kcat/Km(p-Nitrobenzaldehyde) 1592 M^-1 s^-1, Km(p-Nitrobenzaldehyde) 0.00052 M, concentration(unknown compound) 0.01 mg/ml
Rattus norvegicus: trans-1,2-dihydrobenzene-1,2-diol dehydrogenase (EC 1.3.1.20).
  NADPH + H+ + p-Nitrobenzaldehyde => p-Nitrobenzyl alcohol + NADP+; rate law Michaelis-Menten; pH 7, 37 °C; Km(p-Nitrobenzaldehyde) 0.0001 M, concentration(NADPH) 0.0002 M, kcat 2.1 s^-1
Schizosaccharomyces pombe: pyridoxine 4-dehydrogenase (EC 1.1.1.65).
  p-Nitrobenzaldehyde + NADPH + H+ => NADP+ + p-Nitrobenzyl alcohol; rate law Michaelis-Menten; pH 7.5, 37 °C; Km(p-Nitrobenzaldehyde) 1.2e-05 ± 1e-06 M, kcat/Km(p-Nitrobenzaldehyde) 271.7 M^-1 s^-1, concentration(NADPH) 0.0002 M, kcat 0.003267 s^-1
Sus scrofa: alcohol dehydrogenase (NADP+) (EC 1.1.1.2).
  p-Nitrobenzaldehyde + H+ + NADPH => p-Nitrobenzyl alcohol + NADP+; rate law Michaelis-Menten; pH 7, 25 °C; kcat 12 s^-1, concentration(NADPH) 0.0001 M, Km(p-Nitrobenzaldehyde) 0.00025 M
  NADPH + p-Nitrobenzaldehyde + H+ => NADP+ + p-Nitrobenzyl alcohol; rate law Michaelis-Menten; Km(p-Nitrobenzaldehyde) 3e-05 M, Vmax 1.6e-06 mol s^-1 g^-1, concentration(NADPH) 5e-05 M
Sus scrofa: alcohol dehydrogenase (NADP+) (EC 1.1.1.2). Source: A mitochondrial NADP+-dependent reductase related to the 4-aminobutyrate shunt. Purification, characterization, and mechanism (PMID 4066712).
  p-Nitrobenzaldehyde + NADPH + H+ => NADP+ + p-Nitrobenzyl alcohol; tissue brain; rate law Michaelis-Menten; Vmax 2.667e-06 mol s^-1 g^-1, concentration(NADPH) 5e-05 M, Km(p-Nitrobenzaldehyde) 3.5e-05 M
Sus scrofa: alcohol dehydrogenase (NADP+) (EC 1.1.1.2), AKR1A1 (P50578). Source: The purification and properties of an NADPH-linked aldehyde reductase from pig brain (PMID 4145890).
  H+ + NADPH + p-Nitrobenzaldehyde => p-Nitrobenzyl alcohol + NADP+; tissue brain; rate law Michaelis-Menten; pH 7.2, 30 °C; Km(p-Nitrobenzaldehyde) 0.00029 M, concentration(NADPH) 0.00015 M, concentration(p-Nitrobenzaldehyde) 0 to 0.0006 M
Sus scrofa: aldehyde reductase (EC 1.1.1.21).
  H+ + p-Nitrobenzaldehyde + NADPH => NADP+ + p-Nitrobenzyl alcohol; recombinant; pH 6.5, 30 °C; concentration(NADPH) 0.00016 M, kcat 1.7 s^-1, kcat/Km(p-Nitrobenzaldehyde) 7.2e+04 M^-1 s^-1, Km(p-Nitrobenzaldehyde) 1.3e-05 ± 2e-06 M
Sus scrofa: aldehyde reductase (EC 1.1.1.21), AKR1B1 (P80276). Source: Pig muscle aldehyde reductase. Identity of pig muscle aldehyde reductase with pig lens aldose reductase and with the low Km aldehyde reductase of pig brain and pig kidney (PMID 6339488).
  H+ + NADPH + p-Nitrobenzaldehyde => NADP+ + p-Nitrobenzyl alcohol; tissue kidney; recombinant; pH 6.5, 30 °C; concentration(NADPH) 0.00016 M, kcat/Km(p-Nitrobenzaldehyde) 1.3e+05 M^-1 s^-1, Km(p-Nitrobenzaldehyde) 0.00043 ± 7e-05 M, kcat 57 s^-1
Tetrahymena pyriformis: 20alpha-hydroxysteroid dehydrogenase (EC 1.1.1.149), P35430. Source: Purification and characterization of a novel dimeric 20 alpha-hydroxysteroid dehydrogenase from Tetrahymena pyriformis (PMID 8280099).
  NADPH + p-Nitrobenzaldehyde + H+ => NADP+ + p-Nitrobenzyl alcohol; rate law Michaelis-Menten; recombinant; pH 6.5, 25 °C; Km(p-Nitrobenzaldehyde) 0.00034 M, concentration(NADPH) 0.0001 M, Vmax 7.667e-05 mol s^-1 g^-1, Vmax/Km(p-Nitrobenzaldehyde) 0.1667 l g^-1 s^-1
Trypanosoma brucei: prostaglandin-F synthase (EC 1.1.1.188).
  p-Nitrobenzaldehyde + H+ + NADPH => NADP+ + p-Nitrobenzyl alcohol; recombinant; pH 7, 37 °C; Km(p-Nitrobenzaldehyde) 8e-07 M, concentration(NADPH) 0.0001 M, Vmax 0.0003667 mol s^-1 g^-1